N-alpha-(2-carboxyl)benzoyl-N5-(2-chloro-1-iminoethyl)ornithine amide
organism not stated, Comparative Toxicogenomics Database, MeSH C568520

N-alpha-(2-carboxyl)benzoyl-N5-(2-chloro-1-iminoethyl)ornithine amide results in decreased activity of protein:
- PADI1, PADI4 (PMID 21882827)
